Data on one enzyme class from the literature (BRENDA) (part 3 of 3)
Reaction: ATP + L-alanine + tRNAAla = AMP + diphosphate + L-alanyl-tRNAAla

Molecular weight:
- 101000-121000 Da (sucrose density gradient centrifugation); Saccharomyces cerevisiae [Kern 1981]
- 110000 Da (1 * 110000, SDS-PAGE); Bombyx mori [Dignam 1984]
- 115000 Da (1 * 115000, SDS-PAGE, gel filtration in 6 M guanidine-HCl); Bombyx mori [Nishio 1984]
- 116000 Da (gel filtration); Bombyx mori [Nishio 1984]
- 118000 Da (1 * 118000, denaturing electrophoresis); Saccharomyces cerevisiae [Kern 1981]
- 128000 Da (1 * 128000, SDS-PAGE); Saccharomyces cerevisiae [Bhanot 1974]
- 131000 Da (gel filtration); Saccharomyces cerevisiae [Bhanot 1974]
- 141000 Da (gel filtration, cytoplasmic enzyme); Bos taurus [Walker 1983]
- 151000 Da (gel filtration); Bombyx mori [Dignam 1984]
- 153000 Da (gel filtration); Saccharomyces cerevisiae [Kern 1981]
- 162000 Da (gel filtration, mitochondrial enzyme); Bos taurus [Walker 1983]
- 179000 Da (Zn2+-depleted enzyme, sedimentation coefficient and analytical ultracentrifugation); Escherichia coli [Sood 1999]
- 18152 Da (1 * 18152, crystal structure analysis, two-domain structure consisting of seven antiparallel beta-sheets and six helices); Pyrococcus horikoshii [Ishijima 2006]
- 186000 Da (calculation from sedimentation and diffusion coefficients); Escherichia coli [Sood 1996]
- 186000 Da (native enzyme, sedimentation coefficient and analytical ultracentrifugation); Escherichia coli [Sood 1999]
- 195000 Da (gel filtration); Thermus thermophilus [Stepanov 2003]
- 205000 Da (size exclusion chromatography); Thermus thermophilus [Lechler 1997]
- 245000 Da (gel filtration); Escherichia coli [Dignam 2011]
- 360000 Da (gel filtration); Escherichia coli [Schimmel 1990]
- 380000 Da (gel filtration); Escherichia coli [Putney 1981]
- 95000 Da (4 * 95000 (alpha), SDS-PAGE); Escherichia coli [Putney 1981]
- 95000 Da (4 * 95000, SDS-PAGE); Escherichia coli [Schimmel 1990]
- 96000 Da (1 * 96000, recombinant His-tagged enzyme, SDS-PAGE); Escherichia coli [Barends 2000]

pH optimum:
- 6.8 (assay at); Streptococcus pneumoniae [De Pascale 2008]
- 7.4-8.4; Bombyx mori [Nishio 1984]
- 7.5 (alanyl-tRNA synthesis); Bombyx mori, Sus scrofa [Dignam 1984, Webster 1961]
- 7.5 (assay at); Escherichia coli, Archaeoglobus fulgidus [Sood 1999, Pleiss 2000, Fukunaga 2007, Zhang 2006, Chong 2008, Banerjee 2015]
- 7.5 (assay at, deacylation assay with aminoacylated tRNAAla as substrate); Escherichia coli [Pasman 2011]
- 7.6 (assay at); Escherichia coli, Thermus thermophilus [Barends 2000, Stepanov 2003]
- 8.5 (ATP-diphosphate exchange); Sus scrofa [Webster 1961]

pH range:
- 6.4-7.5 (6.4: about 60% of maximal activity, 7.5: optimum); Bombyx mori [Dignam 1984]

Temperature optimum:
- 30 °C (assay at); Vanderwaltozyma polyspora, Tetrapisispora phaffii, Saccharomyces cerevisiae [Chang 2015]
- 37 °C (assay at); Escherichia coli, Streptococcus pneumoniae [Barends 2000, Pleiss 2000, Zhang 2006, De Pascale 2008, Banerjee 2015]
- 37 °C (assay at, deacylation assay with aminoacylated tRNAAla as substrate); Escherichia coli [Pasman 2011]
- 50 °C; Thermus thermophilus [Stepanov 2003]
- 60 °C (aminoacylation); Thermus thermophilus [Lechler 1997]
- 65 °C (assay at); Archaeoglobus fulgidus [Fukunaga 2007]

Temperature range:
- 10-37 °C (independent of temperature in this range); Escherichia coli [Sood 1996]
- 25-75 °C (half-maximal activity at 25°C and 75°C with substrate tRNAAla, a sharp 345fold drop of activity occurs at 70°C, temperature profile); Thermus thermophilus [Stepanov 2003]
- 35-65 °C (half-maximal activity at 35°C and 65°C with substrate tmRNA, a sharp 345fold drop of activity occurs at 40°C, temperature profile); Thermus thermophilus [Stepanov 2003]

Thermal stability:
- the Zn2+-depleted enzyme shows reduced viscosity at 10°C compared to 37°C; Escherichia coli [Sood 1999]
- 65 °C (stable up to); Thermus thermophilus [Lechler 1997]
- 85 °C (denaturation at); Thermus thermophilus [Lechler 1997]

Stability:
- sensitive to repeated freezing and thawing; Bombyx mori [Dignam 1984]
- Zn2+ stabilizes the enzyme; Escherichia coli [Sood 1999]

Storage:
- -20°C, 50% glycerol, stable for at least 1 year; Saccharomyces cerevisiae [Bhanot 1974]
- -80°C, 3 months, retains approximately 90% of activity; Bombyx mori [Dignam 1984]

Crystal structure:
- 453 amino acid catalytic fragment Aa-AlaRS453; Aquifex aeolicus [Swairjo 2004]
- AlaRS-DELTAC, comprising the aminoacylation, tRNA-recognition, and editing domains, and AlaRS-C, comprising the dimerization domain. The aminoacylation/tRNA-recognition domains contain an insertion incompatible with the class-specific tRNA-binding mode. The editing domain is fixed tightly via hydrophobic interactions to the aminoacylation/tRNA-recognition domains, on the side opposite from that in threonyl-tRNA synthetase. A groove formed between the aminoacylation/tRNA-recognition domains and the editing domain appears to be an alternative tRNA-binding site. The amino acid residues required for the G3:U70 base pair recognition are mapped in this groove. The dimerization domain consists of helical and globular subdomains. The helical subdomain mediates dimerization by forming a helix–loop–helix zipper. The globular subdomain, which is important for the aminoacylation and editing activities, has a positively-charged face suitable for tRNA binding; Archaeoglobus fulgidus [Naganuma 2009]
- cocrystal structures with Mg2+-ATP, L-alanine, glycine and L-serine with each separately; Aquifex aeolicus [Swairjo 2005]
- molecular replacement with the apo-AlaRS structure from Aquifex aeolicus,Protein Data Bank accession code 1RIQ, as the initial model; Escherichia coli [Guo 2009]
- monomer structures of C-terminally truncated AlaRS, with both activation and editing domains in the apo form, in complex with an Ala-AMP analog, and in a high-resolution lysine-methylated form. Docking of the editing domain to the activation domain occurs opposite from the predicted tRNA-binding surface. The editing site is positioned more than 35 A from the activation site. Results suggest that tRNA translocation via a canonical CCA flipping is unlikely to occur in AlaRS. Zinc binds in the editing site, in which the specific coordination of zinc will be facilitated by a conserved GGQ motif; Pyrococcus horikoshii [Sokabe 2009]
- of small fragments; Escherichia coli [Schimmel 1990]
- purified recombinant appended C-terminal domain (C-Ala), two different crystal forms, each of which is specific to a particular condition are achieved, one of these crystal forms harbors the monomer and is obtained using 0.1 M Tris, pH 8.5, and 25% w/v PEG 3350, whereas the other captures a dimer using 0.2 M ammonium acetate, 0.1 M Tris, pH 8.5, and 25% w/v PEG 3350, X-ray diffraction structure determination and analysis; Homo sapiens [Sun 2016]
- purified recombinant full-length enzyme, N-terminal domain, and C-terminal domain, hanging-drop vapour-diffusion method, mixing of 0.001 ml of protein and reservoir solution, and equilibration against 0.5 ml of reservoir solution at 20°C, for crystallization of the AlaRS-FLtRNAAla complex, tRNAAla is heated at 80°C for 5 min and is gradually cooled to room temperature for refolding, in presence of 1 mM AMP-PNP, different methods for the different protein samples are used, overview, X-ray diffraction structure determination and analysis at 3.2-3.5 A resolution; Archaeoglobus fulgidus [Fukunaga 2007]
- purified recombinant wild-type and selenomethionine-labeld AlaRS editing-domain homolog, PH0574, 37.6 mg/ml protein, 27.5%w/v PEG 4000, and 100 mM MES-Na, pH 6.3, using a full-automatic protein crystallization and observation system, X-ray diffraction structure determination and analysis at 1.45 A resolution; Pyrococcus horikoshii [Ishijima 2006]

Cloning:
- deletion mutants with reduced aminoacylation efficiency, expressed in Escherichia coli strain BL21; Drosophila melanogaster [Lovato 2004]
- expressed in Escherichia coli BL21(DE3) cells; Escherichia coli [Banerjee 2014]
- expressed in Escherichia coli BL21(deltaDE3) cells; Bizionia argentinensis [Smal 2013]
- expressed in Escherichia coli BL21DE3star cells; Escherichia coli [Dignam 2011]
- expressed in HEK-293T cells; Homo sapiens [Goetz 2011]
- expression in Escherichia coli; Thermus thermophilus, Aquifex aeolicus, Escherichia coli [Lechler 1997, Swairjo 2005, Guo 2009]
- expression in Escherichia coli strain BL21; Aquifex aeolicus [Swairjo 2004]
- expression in Pichia sp.; Homo sapiens [Shiba 1995]
- expression of the full-length AlaRS, of the N-terminal fragment lacking the C-terminal oligomerization domain, residues 1-739, and of the C-terminal oligomerization domain of AlaRS, residues 737-906, in Escherichia coli strain BL21; Archaeoglobus fulgidus [Fukunaga 2007]
- gene ALA1, DNA and amino acid sequence determination and analysis, mitochondrial and cytoplasmic isozymes are encoded by a single nuclear gene ALA1, through alternative use of inframe successive ACG triplets and a downstream AUG triplet, overview, despite participation of the non-AUG-initiated leader peptide in mitochondrial localization, the leader peptide per se cannot target a cytoplasmic passenger protein into mitochondria under normal conditions, functional mapping; Saccharomyces cerevisiae [Huang 2006]
- gene ALA1, DNA and amino acid sequence determination and analysis, sequence comparisons and phylogenetic analysis, recombinant expression of His6-tagged wild-type and chimeric fusion enzymes; Tetrapisispora phaffii [Chang 2015]
- gene ALA1, DNA and amino acid sequence determination and analysis, sequence comparisons and phylogenetic analysis, recombinant expression of His6-tagged wild-type and chimeric fusion enzymes, recombinant expression of GFP-tagged isozyme ALA1 in Saccharomyces cerevisiae strain INVSc1; Vanderwaltozyma polyspora [Chang 2015]
- gene ALA2, DNA and amino acid sequence determination and analysis, sequence comparisons and phylogenetic analysis, recombinant expression of His6-tagged wild-type and chimeric fusion enzymes; Tetrapisispora phaffii, Saccharomyces cerevisiae [Chang 2015]
- gene ALA2, DNA and amino acid sequence determination and analysis, sequence comparisons and phylogenetic analysis, recombinant expression of His6-tagged wild-type and chimeric fusion enzymes, recombinant expression of GFP-tagged isozyme ALA2 in Saccharomyces cerevisiae strain INVSc1; Vanderwaltozyma polyspora [Chang 2015]
- gene alaS, DNA and amino acid sequence determination and analysis, phylogenetic analysis, recombinant expression of His6-tagged full-length enzyme and C-terminal domain C-Ala in Escherichia coli strain BL21(DE3); Bizionia argentinensis [Smal 2014]
- gene alaS, DNA sequence determination and analysis, phylogenetic origin; Giardia intestinalis, Dictyostelium discoideum, Drosophila melanogaster [Chihade 2000]
- gene alaS, recombinant expression of His-tagged wild-type and mutant enzymes in Escherichia coli strain BL21(DE3); Escherichia coli [Banerjee 2015]
- gene alaS, sequence comparisons, recombinant expression of a C-Ala construct consisting of the C-terminal 757-968 amino acids; Homo sapiens [Sun 2016]
- gene cdc64, DNA sequence determination and analysis, gene maps to a locus between met7 and prt1 on chromosome XV, gene derepresses gcn4 expression, the cdc64-1 mutant strain can be complemented by expression of the wild-type enzyme; Saccharomyces cerevisiae [Wrobel 1999]
- gene PH0574, expression in Escherichia coli strain BL21; Pyrococcus horikoshii [Ishijima 2006]
- recombinant MurN is expressed and purified as MBP fusion protein in Escherichia coli; Streptococcus pneumoniae [De Pascale 2008]
- temperature-sensitve mutant tsET12; Mesocricetus auratus [Wang 2004]

Purification:
- Ni-NTA agarose column chromatography, and gel filtration; Escherichia coli [Banerjee 2014]
- nickel-chelating Sepharose resin column chromatography; Bizionia argentinensis [Smal 2013]
- partial, from a multienzyme complex containing at least 16 aminoacyl-tRNA synthetase activities; Bos taurus [Walker 1983]
- purified by Ni-NTA chromatography and SDS gel electrophoresis; Escherichia coli [Gundllapalli 2008]
- recombinant full-length AlaRS and AlaRS domains from Escherichia coli strain BL21 by anion exchange chromatography followed by hydrophobic interaction and adsorption chromatography, respectively; Archaeoglobus fulgidus [Fukunaga 2007]
- recombinant His-tagged wild-type and mutant enzmyes from Escherichia coli strain BL21(DE3) by nickel affinity chromatography; Escherichia coli [Banerjee 2015]
- recombinant His6-tagged full-length enzyme and C-terminal domain C-Ala from Escherichia coli strain BL21(DE3) by nickel affinity chromatography and dialysis, followed by tag cleavage through TEV protease, tag and TEV protease are removed by another turn of nickel affinity chromatography, and ultrafiltration and dialysis; Bizionia argentinensis [Smal 2014]
- recombinant His6-tagged wild-type and chimeric fusion enzymes by nickel affinity chromatography and dialysis; Vanderwaltozyma polyspora, Tetrapisispora phaffii, Saccharomyces cerevisiae [Chang 2015]
- recombinant PH0574, from Escherichia coli strain BL21 by two steps of anion exchange chromatography, hydroxyapatite chromatography, and gel filtration; Pyrococcus horikoshii [Ishijima 2006]
- Superose 12 column chromatography, Q Sepharose column chromatography and Sephacryl S200 gel filtration; Escherichia coli [Dignam 2011]
- using Ni-Sepharose columns and anion-exchange chromatography. The yield of purified protein is 4-5 mg of protein per litre of culture, judged to be above 95% purity by SDS-PAGE; Streptococcus pneumoniae [De Pascale 2008]

Renaturation:
- a complete reversibility of enzyme activity is observed on refolding by dilution from 5 to 0.5 M guanidine hydrochloride; Escherichia coli [Banerjee 2014]
- after refolding from denatured state, the dimeric full-length alaRS gets back similar activity as the native enzyme, while the monomeric, truncated or point mutants do not, secondary structure analysis, unfolding profiles, overview; Escherichia coli [Banerjee 2015]

Application:
- molecular biology (a combined action of ligases MurM and MurN is required in order to rationalise the high level of dipeptide cross-links in penicillin-resistant Streptococcus pneumoniae, with ligase MurM showing the major difference between penicillin-resistant and penicillin-sensitive strains); Streptococcus pneumoniae [De Pascale 2008]
- molecular biology (the unique widespread distribution of the free-standing editing domain homolog AlaXp is most probably due to singular difficulties, for translation, poised by alanine); Escherichia coli [Chong 2008]

Enzyme: EC 6.1.1.7: alanine-tRNA ligase.
Names used:
- the enzyme belongs to the MurMN/Fem-ABX family of tRNA-dependent ligases; Escherichia coli [Zhang 2006]
- AARS2; Homo sapiens [Goetz 2011, Euro 2015]
- Ala-tRNA synthetase; Escherichia coli, Thermus thermophilus, Saccharomyces cerevisiae, Giardia intestinalis, Dictyostelium discoideum, Drosophila melanogaster [Sood 1999, Barends 2000, Pleiss 2000, Stepanov 2003, Wrobel 1999, Chihade 2000]
- ALA1; Vanderwaltozyma polyspora, Tetrapisispora phaffii [Chang 2015]
- ALA2; Vanderwaltozyma polyspora, Tetrapisispora phaffii, Saccharomyces cerevisiae [Chang 2015]
- Alanine transfer RNA synthetase; Escherichia coli, Thermus thermophilus, Saccharomyces cerevisiae, Giardia intestinalis, Dictyostelium discoideum, Drosophila melanogaster [Sood 1999, Barends 2000, Pleiss 2000, Stepanov 2003, Wrobel 1999, Chihade 2000]
- Alanine translase; Escherichia coli, Thermus thermophilus, Saccharomyces cerevisiae, Giardia intestinalis, Dictyostelium discoideum, Drosophila melanogaster [Sood 1999, Barends 2000, Pleiss 2000, Stepanov 2003, Wrobel 1999, Chihade 2000]
- Alanine tRNA synthetase; Escherichia coli, Thermus thermophilus, Saccharomyces cerevisiae, Giardia intestinalis, Dictyostelium discoideum, Drosophila melanogaster [Sood 1999, Barends 2000, Pleiss 2000, Stepanov 2003, Wrobel 1999, Chihade 2000]
- Alanine-transfer RNA ligase; Escherichia coli, Thermus thermophilus, Saccharomyces cerevisiae, Giardia intestinalis, Dictyostelium discoideum, Drosophila melanogaster [Sood 1999, Barends 2000, Pleiss 2000, Stepanov 2003, Wrobel 1999, Chihade 2000]
- alanine-tRNA ligase; Escherichia coli, Thermus thermophilus, Saccharomyces cerevisiae, Giardia intestinalis, Dictyostelium discoideum, Drosophila melanogaster [Sood 1999, Barends 2000, Pleiss 2000, Stepanov 2003, Wrobel 1999, Chihade 2000, Gundllapalli 2008]
- alanyl tRNA ligase; Escherichia coli, Streptococcus pneumoniae [Zhang 2006, De Pascale 2008]
- Alanyl-transfer ribonucleate synthetase; Escherichia coli, Thermus thermophilus, Saccharomyces cerevisiae, Giardia intestinalis, Dictyostelium discoideum, Drosophila melanogaster [Sood 1999, Barends 2000, Pleiss 2000, Stepanov 2003, Wrobel 1999, Chihade 2000]
- Alanyl-transfer ribonucleic acid synthetase; Escherichia coli, Thermus thermophilus, Saccharomyces cerevisiae, Giardia intestinalis, Dictyostelium discoideum, Drosophila melanogaster [Sood 1999, Barends 2000, Pleiss 2000, Stepanov 2003, Wrobel 1999, Chihade 2000]
- Alanyl-transfer RNA synthetase; Escherichia coli, Thermus thermophilus, Saccharomyces cerevisiae, Giardia intestinalis, Dictyostelium discoideum, Drosophila melanogaster [Sood 1999, Barends 2000, Pleiss 2000, Stepanov 2003, Wrobel 1999, Chihade 2000]
- alanyl-tRNA ligase; Escherichia coli [Beebe 2008]
- alanyl-tRNA synthase; Escherichia coli [Chong 2008]
- Alanyl-tRNA synthetase; Escherichia coli, Thermus thermophilus, Saccharomyces cerevisiae, Giardia intestinalis, Dictyostelium discoideum, Drosophila melanogaster, Archaeoglobus fulgidus, Pyrococcus horikoshii, Homo sapiens, Bizionia argentinensis, Vanderwaltozyma polyspora, Tetrapisispora phaffii [Sood 1999, Barends 2000, Pleiss 2000, Stepanov 2003, Wrobel 1999, Chihade 2000, Fukunaga 2007, Huang 2006, Ishijima 2006, Pasman 2011, Goetz 2011, Dignam 2011, Smal 2013, Banerjee 2014, Banerjee 2015, Chang 2015, Sun 2016]
- alanyltRNA synthetase; Bizionia argentinensis [Smal 2014]
- AlaRS; Escherichia coli, Thermus thermophilus, Saccharomyces cerevisiae, Giardia intestinalis, Dictyostelium discoideum, Drosophila melanogaster, Archaeoglobus fulgidus, Pyrococcus horikoshii, Homo sapiens, Bizionia argentinensis, Vanderwaltozyma polyspora, Tetrapisispora phaffii [Sood 1999, Barends 2000, Pleiss 2000, Stepanov 2003, Wrobel 1999, Chihade 2000, Fukunaga 2007, Huang 2006, Ishijima 2006, Gundllapalli 2008, Chong 2008, Pasman 2011, Goetz 2011, Dignam 2011, Smal 2013, Banerjee 2014, Smal 2014, Banerjee 2015, Chang 2015, Sun 2016]
- mitochondrial alanyl-tRNA synthetase; Homo sapiens [Euro 2015]
- mtAlaRS; Homo sapiens [Euro 2015]
- MurM; Escherichia coli [Zhang 2006]
- MurN; Streptococcus pneumoniae [De Pascale 2008]
- Synthase, alanyl-transfer ribonucleate; Escherichia coli, Thermus thermophilus, Saccharomyces cerevisiae, Giardia intestinalis, Dictyostelium discoideum, Drosophila melanogaster [Sood 1999, Barends 2000, Pleiss 2000, Stepanov 2003, Wrobel 1999, Chihade 2000]

References:
[Bhanot 1974] Bhanot, O.S.; Kucan, Z.; Aoyagi, S.; Lee, F.C.; Chambers, R.W. Purification of tyrosine:tRNA ligase, valine:tRNA ligase, alanine:tRNA ligase, and isoleucine:tRNA ligase from Saccharomyces cerevisiae alphaS288C (1974), Methods Enzymol., 29E, 547-576.
[Walker 1983] Walker, E.J.; Treacy, G.B.; Jeffrey, P.D. Molecular weights of mitochondrial and cytoplasmic aminoacyl-tRNA synthetases of beef liver and their complexes (1983), Biochemistry, 22, 1934-1941.
[Dignam 1984] Dignam, S.S.; Dignam, J.D. Glycyl- and alanyl-tRNA synthetases from Bombyx mori. Purification and properties (1984), J. Biol. Chem., 259, 4043-4048.
[Lechler 1997] Lechler, A.; Martin, A.; Zuleeg, T.; Limmer, S.; Kreutzer, R. A biologically active 53 kDa fragment of overproduced alanyl-tRNA synthetase from Thermus thermophilus HB8 specifically interacts with tRNAAla acceptor helix (1997), Nucleic Acids Res., 25, 2737-2744.
[Schimmel 1990] Schimmel, P. Alanine transfer synthetase. Structure-function relationships and molecular recognition of transfer RNA (1990), Adv. Enzymol. Relat. Areas Mol. Biol., 63, 233-270.
[Sood 1996] Sood, S.M.; Slattery, C.W.; Filley, S.J.; Wu, M.X.; Hill, K.A. Further characterization of Escherichia coli alanyl-tRNA synthetase (1996), Arch. Biochem. Biophys., 328, 295-301.
[Shiba 1995] Shiba, K.; Ripmaster, T.; Suzuki, N.; Nichols, R.; Plotz, P.; Noda, T.; Schimmel, P. Human alanyl-tRNA synthetase. Conservation in evolution of catalytic core and microhelix recognition (1995), Biochemistry, 34, 10340-10349.
[Webster 1961] Webster, G.C. Isolation of an alanine-activating enzyme from pig liver (1961), Biochim. Biophys. Acta, 49, 141-152.
[Putney 1981] Putney, S.D.; Sauer, R.T.; Schimmmel, P.R. Purification and properties of alanine tRNA synthetase from Escherichia coli (1981), J. Biol. Chem., 256, 198-204.
[Kern 1981] Kern, D.; Giege, R.; Ebel, J.P. Purification and some properties of alanyl- and leucyl-tRNA synthetases from baker's yeast (1981), Biochim. Biophys. Acta, 653, 83-90.
[Nishio 1984] Nishio, K.; Kawakami, M. Purification and properties of alanyl-tRNA synthetase from Bombyx mori. A monomeric enzyme (1984), J. Biochem., 96, 1867-1874.
[Sood 1999] Sood, S.M.; Wu, M.X.; Hill, K.A.; Slattery, C.W. Characterization of zinc-depleted alanyl-tRNA synthetase from Escherichia coli: role of zinc (1999), Arch. Biochem. Biophys., 368, 380-384.
[Barends 2000] Barends, S.; Wower, J.; Kraal, B. kinetic parameters for tmRNA binding to alanyl-tRNA synthetase and elongation factor Tu from Escherichia coli (2000), Biochemistry, 39, 2652-2658.
[Pleiss 2000] Pleiss, J.A.; Wolfson, A.D.; Uhlenbeck, O.C. Mapping contacts between Escherichia coli alanyl tRNA synthetase and 2' hydroxyls using a complete tRNA molecule (2000), Biochemistry, 39, 8250-8258.
[Stepanov 2003] Stepanov, V.G.; Nyborg, J. tmRNA from Thermus thermophilus. Interaction with alanyl-tRNA synthetase and elongation factor Tu (2003), Eur. J. Biochem., 270, 463-475.
[Wrobel 1999] Wrobel, C.; Schmidt, E.V.; Polymenis, M. CDC64 encodes cytoplasmic alanyl-tRNA synthetase, Ala1p, of Saccharomyces cerevisiae (1999), J. Bacteriol., 181, 7618-7620.
[Chihade 2000] Chihade, J.W.; Brown, J.R.; Schimmel, P.R.; De Pouplana, L.R. Origin of mitochondria in relation to evolutionary history of eukaryotic alanyl-tRNA synthetase (2000), Proc. Natl. Acad. Sci. USA, 97, 12153-12157.
[Wang 2004] Wang, Y.; Sekiguchi, T.; Noguchi, E.; Nishimoto, T. A hamster temperature-sensitive alanyl-tRNA synthetase mutant causes degradation of cell-cycle related proteins and apoptosis (2004), J. Biochem., 135, 7-16.
[Swairjo 2004] Swairjo, M.A.; Otero, F.J.; Yang, X.L.; Lovato, M.A.; Skene, R.J.; McRee, D.E.; Ribas de Pouplana, L.; Schimmel, P. Alanyl-tRNA synthetase crystal structure and design for acceptor-stem recognition (2004), Mol. Cell, 13, 829-841.
[Lovato 2004] Lovato, M.A.; Swairjo, M.A.; Schimmel, P. Positional recognition of a tRNA determinant dependent on a peptide insertion (2004), Mol. Cell, 13, 843-851.
[Swairjo 2005] Swairjo, M.A.; Schimmel, P.R. Breaking sieve for steric exclusion of a noncognate amino acid from active site of a tRNA synthetase (2005), Proc. Natl. Acad. Sci. USA, 102, 988-993.
[Fukunaga 2007] Fukunaga, R.; Yokoyama, S. Crystallization and preliminary X-ray crystallographic study of alanyl-tRNA synthetase from the archaeon Archaeoglobus fulgidus (2007), Acta Crystallogr. Sect. F, 63, 224-228.
[Zhang 2006] Zhang, C.M.; Perona, J.J.; Ryu, K.; Francklyn, C.; Hou, Y.M. Distinct kinetic mechanisms of the two classes of aminoacyl-tRNA synthetases (2006), J. Mol. Biol., 361, 300-311.
[Huang 2006] Huang, H.Y.; Tang, H.L.; Chao, H.Y.; Yeh, L.S.; Wang, C.C. An unusual pattern of protein expression and localization of yeast alanyl-tRNA synthetase isoforms (2006), Mol. Microbiol., 60, 189-198.
[Ishijima 2006] Ishijima, J.; Uchida, Y.; Kuroishi, C.; Tuzuki, C.; Takahashi, N.; Okazaki, N.; Yutani, K.; Miyano, M. Crystal structure of alanyl-tRNA synthetase editing-domain homolog (PH0574) from a hyperthermophile, Pyrococcus horikoshii OT3 at 1.45 A resolution (2006), Proteins, 62, 1133-1137.
[Gundllapalli 2008] Gundllapalli, S.; Ambrogelly, A.; Umehara, T.; Li, D.; Polycarpo, C.; Soell, D. Misacylation of pyrrolysine tRNA in vitro and in vivo (2008), FEBS Lett., 582, 3353-3358.
[Chong 2008] Chong, Y.E.; Yang, X.L.; Schimmel, P. Natural homolog of tRNA synthetase editing domain rescues conditional lethality caused by mistranslation (2008), J. Biol. Chem., 283, 30073-30078.
[De Pascale 2008] De Pascale, G.; Lloyd, A.J.; Schouten, J.A.; Gilbey, A.M.; Roper, D.I.; Dowson, C.G.; Bugg, T.D. Kinetic characterisation of lipid II-Ala:alanyl tRNA ligase (MurN) from Streptococcus pneumoniae using semi-synthetic aminoacyl-lipid II substrates (2008), J. Biol. Chem., 283, 34571-34579.
[Beebe 2008] Beebe, K.; Mock, M.; Merriman, E.; Schimmel, P. Distinct domains of tRNA synthetase recognize the same base pair (2008), Nature, 451, 90-93.
[Guo 2009] Guo, M.; Chong, Y.E.; Shapiro, R.; Beebe, K.; Yang, X.L.; Schimmel, P. Paradox of mistranslation of serine for alanine caused by AlaRS recognition dilemma (2009), Nature, 462, 808-812.
[Sokabe 2009] Sokabe, M.; Ose, T.; Nakamura, A.; Tokunaga, K.; Nureki, O.; Yao, M.; Tanaka, I. The structure of alanyl-tRNA synthetase with editing domain (2009), Proc. Natl. Acad. Sci. USA, 106, 11028-11033.
[Naganuma 2009] Naganuma, M.; Sekine, S.; Fukunaga, R.; Yokoyama, S. Unique protein architecture of alanyl-tRNA synthetase for aminoacylation, editing, and dimerization (2009), Proc. Natl. Acad. Sci. USA, 106, 8489-8494.
[Pasman 2011] Pasman, Z.; Robey-Bond, S.; Mirando, A.C.; Smith, G.J.; Lague, A.; Francklyn, C.S. Substrate specificity and catalysis by the editing active site of alanyl-tRNA synthetase from Escherichia coli (2011), Biochemistry, 50, 1474-1482.
[Goetz 2011] Goetz, A.; Tyynismaa, H.; Euro, L.; Ellonen, P.; Hyoetylaeinen, T.; Ojala, T.; Haemaelaeinen, R.H.; Tommiska, J.; Raivio, T.; Oresic, M.; Karikoski, R.; Tammela, O.; Simola, K.O.; Paetau, A.; Tyni, T.; Suomalainen, A. Exome sequencing identifies mitochondrial alanyl-tRNA synthetase mutations in infantile mitochondrial cardiomyopathy (2011), Am. J. Hum. Genet., 88, 635-642.
[Dignam 2011] Dignam, J.D.; Guo, J.; Griffith, W.P.; Garbett, N.C.; Holloway, A.; Mueser, T. Allosteric interaction of nucleotides and tRNA(Ala) with E. coli alanyl-tRNA synthetase (2011), Biochemistry, 50, 9886-9900.
[Smal 2013] Smal, C.; Zanzoni, S.; DOnofrio, M.; Molinari, H.; Cicero, D.O.; Assfalg, M. 1H, 15N and 13C chemical shift assignments of the C-Ala domain of the alanyl-tRNA synthetase of the psychrophilic bacterium Bizionia argentinensis sp. nov (2013), Biomol. NMR Assign., 8, 415-418.
[Banerjee 2014] Banerjee, B.; Banerjee, R. Guanidine hydrochloride mediated denaturation of E. coli alanyl-tRNA Synthetase: identification of an inactive dimeric intermediate (2014), Protein J., 33, 119-127.
[Smal 2014] Smal, C.; Zanzoni, S.; D'Onofrio, M.; Molinari, H.; Cicero, D.; Assfalg, M. 1H, 15N and 13C chemical shift assignments of the C-Ala domain of the alanyl-tRNA synthetase of the psychrophilic bacterium Bizionia argentinensis sp. nov (2014), Biomol. NMR Assign., 8, 415-418 .
[Euro 2015] Euro, L.; Konovalova, S.; Asin-Cayuela, J.; Tulinius, M.; Griffin, H.; Horvath, R.; Taylor, R.W.; Chinnery, P.F.; Schara, U.; Thorburn, D.R.; Suomalainen, A.; Chihade, J.; Tyynismaa, H. Structural modeling of tissue-specific mitochondrial alanyl-tRNA synthetase (AARS2) defects predicts differential effects on aminoacylation (2015), Front. Genet., 6, 21 .
[Banerjee 2015] Banerjee, B.; Banerjee, R. Urea unfolding study of E. coli alanyl-tRNA synthetase and its monomeric variants proves the role of C-terminal domain in stability (2015), J. Amino Acids, 2015, 805681 .
[Chang 2015] Chang, C.P.; Chang, C.Y.; Lee, Y.H.; Lin, Y.S.; Wang, C.C. Divergent alanyl-tRNA synthetase genes of Vanderwaltozyma polyspora descended from a common ancestor through whole-genome duplication followed by asymmetric evolution (2015), Mol. Cell. Biol., 35, 2242-2253 .
[Sun 2016] Sun, L.; Song, Y.; Blocquel, D.; Yang, X.L.; Schimmel, P. Two crystal structures reveal design for repurposing the C-Ala domain of human AlaRS (2016), Proc. Natl. Acad. Sci. USA, 113, 14300-14305 .